MNXR206030: reaction in the MetaNetX namespace

Reaction: PMF (MNXM01) [side 1] + l-lysyl-l-lysyl-l-lysine (MNXM1510647) [side 1] = PMF (MNXM01) [side 2] + l-lysyl-l-lysyl-l-lysine (MNXM1510647) [side 2]
Mass and charge balanced. Transport between compartments.

The same reaction in each source database:
- VMH LYSLYSLYSt: h [extracellular] + Lysyl-Lysyl-Lysine [extracellular] => h [cytosol] + Lysyl-Lysyl-Lysine [cytosol]
